One subsystem of Genome-scale metabolic model of Staphylococcus epidermidis ATCC 12228 (BioModels MODEL2012220002), a genome-scale metabolic model of Staphylococcus epidermidis ATCC 12228: 8 reactions and 9 genes.

1. 2-aceto-2-hydroxybutanoate synthase, EC 2.2.1.6
   2-Oxobutanoate + H+ + Pyruvate => (S)-2-Aceto-2-hydroxybutanoate + CO2  (cytosol)
   Genes: (NP_765210.1 and NP_765211.1) or (NP_765211.1 and NP_765699.1)

2. Acetolactate synthase, EC 2.2.1.6
   H+ + 2 Pyruvate => (S)-2-Acetolactate + CO2  (cytosol)
   Genes: (NP_765210.1 and NP_765211.1) or (NP_765211.1 and NP_765699.1)

3. Acetolactate decarboxylase, EC 4.1.1.5
   (S)-2-Acetolactate + H+ => CO2 + R Acetoin  (cytosol)
   Genes: NP_765698.1

4. 3-isopropylmalate dehydrogenase, EC 1.1.1.85
   3-Carboxy-2-hydroxy-4-methylpentanoate + NAD+ => 3-Carboxy-4-methyl-2-oxopentanoate + H+ + NADH  (cytosol)
   Genes: NP_765214.1

5. 2-Oxo-4-methyl-3-carboxypentanoate decarboxylation, EC 1.1.1.85
   3-Carboxy-4-methyl-2-oxopentanoate + H+ => 4-Methyl-2-oxopentanoate + CO2  (cytosol)
   Genes: NP_765214.1 (can also be spontaneous)

6. 3-isopropylmalate dehydratase, EC 4.2.1.33
   3-Carboxy-2-hydroxy-4-methylpentanoate <=> 2-Isopropylmaleate + H2O  (cytosol)
   Genes: NP_765215.1 and NP_765216.2

7. 2-isopropylmalate hydratase, EC 4.2.1.33
   2-Isopropylmaleate + H2O <=> 3-Carboxy-3-hydroxy-4-methylpentanoate  (cytosol)
   Genes: NP_765215.1 and NP_765216.2

8. Succinyl-CoA synthetase (ADP-forming), EC 6.2.1.5
   ATP + CoA + Succinate <=> ADP + Phosphate + Succinyl-CoA  (cytosol)
   Genes: NP_764478.1 and NP_764479.1

Genes: NP_765210.1, NP_765211.1, NP_765699.1, NP_765698.1, NP_765214.1, NP_765215.1, NP_765216.2, NP_764478.1, NP_764479.1

Subsystem: sep00660